Ortholog: actin-related protein 4
KEGG ortholog K11400
Symbol: ARP4

Pathways:
* ATP-dependent chromatin remodeling (map03082)

Functional classification:
* KEGG Orthology (KO) > Brite Hierarchies > Protein families: genetic information processing > Chromosome and associated proteins
* Chromosome and associated proteins > Eukaryotic type > Histone modification proteins > HAT complexes > NuA4 complex
* Chromosome and associated proteins > Eukaryotic type > Chromatin remodeling factors > INO80 complex (yeast)
* Chromosome and associated proteins > Eukaryotic type > Chromatin remodeling factors > SWR1 complex

Genes in model organisms:
* Saccharomyces cerevisiae (budding yeast): ARP4
* Schizosaccharomyces pombe (fission yeast): alp5, arp42

References:
* Gorzer I et al. The nuclear actin-related protein Act3p/Arp4p of Saccharomyces cerevisiae is involved in transcription regulation of stress genes. Mol Microbiol 50:1155-71 (2003) PMID:14622406
* Kobor MS et al. A protein complex containing the conserved Swi2/Snf2-related ATPase Swr1p deposits histone variant H2A.Z into euchromatin. PLoS Biol 2:E131 (2004) PMID:15045029
